Protein: TRPM4 (transient receptor potential cation channel subfamily M member 4)
Species: Homo sapiens
Database: PhosphoSitePlus regulatory sites
Protein type: Membrane protein, integral; Membrane protein, multi-pass
UniProt: Q8TD43

Modified sites with a known effect (3):
- S839 phosphorylation: GLSGGGGsLASGGPG | domain Ion_trans | function: intracellular localization | note: basolateral localization | PMID 25231975
- S1145 phosphorylation: RDKRESDsERLKRTS | function: activity, induced | PMID 15590641
- S1152 phosphorylation: SERLKRTsQKVDLAL | function: activity, induced | PMID 15590641
